# NDNF
Organism: Homo sapiens
Identifier: Q8TB73
Protein name: Protein NDNF

Regulation collected from pathway and interaction resources:
1. E2F4 (Transcription factor E2F4) regulates transcription of NDNF [HTRIdb; PMID 17531812]
2. FOXO1 (Forkhead box protein O1) induces transcription of NDNF [Pavlidis2021; PMID 22810813]
3. FOXP3 (Forkhead box protein P3) regulates transcription of NDNF [HTRIdb; PMID 20554955]

Intercellular roles and location: ecm, intracellular, secreted